Penicillin biosynthesis in Penicillium chrysogenum (Penicillium notatum)

Class: Antibiotic biosynthesis

Member: Acetyl-coenzyme A synthetase, gene facA, UniProt P36333, EC 6.2.1.1
  acetate + ATP + CoA = acetyl-CoA + AMP + diphosphate [RHEA:23176]
